An RTK and the downstream PI3K/AKT pathway
The role of RICTOR downstream of receptor tyrosine kinase in cancers. Ahlem Jebali, et al. Mol Cancer. 2018;17:39. PMC5817857, Fig. 2

Schematic representation of an RTK and the downstream PI3K/AKT pathway. PI3K is activated downstream of RTKs by two mechanisms. First, a phosphorylated tyrosine residue on the receptor serves as a docking site for the p85 regulatory subunit of PI3K recruiting the catalytic subunit of PI3K, p110, to the plasma membrane. Second, activated RAS downstream of the RTK induces the membrane translocation and activation of the p110 subunit of PI3K. Activated PI3K converts PIP2 into PIP3, which is a docking site for PDK1 and AKT. AKT is then phosphorylated on Thr308 by PDK1 and on Ser473 by the mTOR kinase from the mTOR complex 2 (mTORC2). mTORC2 is defined by its scaffold protein RICTOR and promotes the stability and activation of AKT, SGK and PKC. AKT activates downstream signals involved in cell proliferation, differentiation, survival and migration

Automatic matches of the figure's words to Homo sapiens gene names (unchecked): MTOR, DEPTOR, RICTOR
